Relations of Homo sapiens AP1B1 in Comparative Toxicogenomics Database, through Pathway Commons
Gene-to-gene relations here were derived automatically, often by joining two papers through a shared chemical. They need not mean that one gene acts on the other.

AP1B1 has its expression controlled by INS [PMID 28628672]; TP53 [PMID 19946333].
AP1B1 is affected by 1-chloro-2,4-dinitrobenzene; 2-methylcholine [PMID 21179406]; 3-isobutyl-1-methyl-7H-xanthine [PMID 28628672]; 4,4'-sulfonyldiphenol [PMID 34186270]; Aflatoxin B2 alpha [PMID 30157460]; Arsenic [PMID 25304211]; Bisphenol B [PMID 34186270]; CGP 52608 [PMID 28238834]; Enterolactone [PMID 19167446]; N(alpha)-methyl-L-tryptophan [PMID 31054353]; Selenium [PMID 19244175]; acrolein [PMID 32699268]; alpha-pinene [PMID 32699268]; aristolochic acid A [PMID 33212167]; atrazine [PMID 22378314]; benzo[a]pyrene [PMID 27901495]; bisphenol A [PMID 34186270, 37567409]; bisphenol F [PMID 28628672, 34186270]; copper(II) sulfate [PMID 19549813]; coumestrol [PMID 19167446]; cyclosporin A [PMID 20106945]; dexamethasone [PMID 28628672]; dicrotophos [PMID 28302478]; ethanol [PMID 20621659]; hydrogen peroxide [PMID 21179406].
AP1B1 is affected by indometacin [PMID 28628672]; isobutanol [PMID 29432896]; ivermectin [PMID 32959892]; ozone [PMID 32699268]; perfluorooctanoic acid [PMID 26879310]; phenobarbital [PMID 19159669]; sodium arsenite [PMID 28595984, 34032870]; volatile organic compound [PMID 32699268].
AP1B1 is in a complex with RORA.